Polyhydroxybutyrate metabolism

A scenario is the conversion of a defined substrate into a defined product. Each reaction list is pooled over the scenarios named above it and their alternative paths, so a single conversion may use only some of its reactions.

Scenarios: Acetoacetate to R 3 HydroxybutanoylCoA (5 paths); CrotonoylCoA to R 3 HydroxybutanoylCoA (4 paths); Hydroxybutanoyloxybutanoate to Acetoacetate; Polyhydroxybutyrate depolymerization; Polyhydroxybutyrate polymerization; S 3 HydroxybutanoylCoA to R 3 HydroxybutanoylCoA (4 paths)
  NAD + (S)-3-Hydroxybutyryl-CoA <=> NADH + H+ + Acetoacetyl-CoA (EC 1.1.1.211, 1.1.1.35)
  NADP + (S)-3-Hydroxybutyryl-CoA <=> NADPH + H+ + Acetoacetyl-CoA (EC 1.1.1.157)
  ATP + CoA + Acetoacetate <=> PPi + AMP + Acetoacetyl-CoA (EC 6.2.1.16)
  NADP + (R)-3-Hydroxybutanoyl-CoA <=> NADPH + H+ + Acetoacetyl-CoA (EC 1.1.1.36)
  (S)-3-Hydroxybutyryl-CoA <=> H2O + Crotonyl-CoA (EC 4.2.1.-, 4.2.1.17, 4.2.1.55)
  (R)-3-Hydroxybutanoyl-CoA <=> H2O + Crotonyl-CoA (EC 4.2.1.55)
  (S)-3-Hydroxybutyryl-CoA <=> (R)-3-Hydroxybutanoyl-CoA (EC 5.1.2.3)
  (R)-3-Hydroxybutanoyl-CoA <=> CoA + Poly-beta-hydroxybutyrate (EC 2.3.1.-)
  H2O + Poly-beta-hydroxybutyrate <=> H+ + (R)-3-((R)-3-Hydroxybutanoyloxy)butanoate + ((R)-3-Hydroxybutanoyl)(n-2) (EC 3.1.1.75)
  H2O + (R)-3-((R)-3-Hydroxybutanoyloxy)butanoate => H+ + 2 (R)-3-Hydroxybutanoate (EC 3.1.1.22)
  NAD + (R)-3-Hydroxybutanoate <=> NADH + H+ + Acetoacetate (EC 1.1.1.30)